Organism: Homo sapiens
Source: UniProt family, family

Members (3):
ESYT1, ESYT2, ESYT3

Category: Extended synaptotagmin